Regulog: CcpN - Lactobacillaceae
Species: Lactobacillaceae
Database: RegPrecise 3
Biological process: Gluconeogenesis
Regulator family: CcpN
Regulator type: Transcription factor
Regulation mode: repressor
Genomes: Oenococcus oeni PSU-1 (1 genes); Lactobacillus sakei subsp. sakei 23K (3 genes); Lactobacillus casei ATCC 334 (1 genes); Lactobacillus rhamnosus GG (1 genes)
Most common sites: TAATTATGTTTAATAAAAAAA, ATATAGTGTGTCACATTACAA, TTGTAATGTGACACACTATAT, TTTTTAAATATCTCATTGAAA, TTCAAAAATAATACATTATAA, CTGCTAAATAATACATTATAT

Regulated gene orthologs, most conserved first:
- ppdK (Pyruvate phosphate dikinase (EC 2.7.9.1)): 3 of 4 genomes (LSA1141, LSEI_2334, LGG_02351)
- ccpN (Gluconeogenesis transcriptional regulator CcpN, CcpN family): 2 of 4 genomes (OEOE_1329, LSA1142)
- yqfL (Predicted phosphotransferase): 1 of 4 genomes (LSA1143)
